MNXR165509: beta-ketoacyl-[acyl-carrier-protein] synthase III

Reaction: 3-oxobutanoyl-[ACP] (MNXM1091236) + CO2 (MNXM13) + CoA (MNXM727276) = acetyl-CoA (MNXM1104266) + carboxyacetyl-[acyl-carrier protein] (MNXM731937)
Not balanced or not checked.
Compounds:
- 3-oxobutanoyl-[ACP] (MNXM1091236; rheaG:9625)
- CO2 (MNXM13; chebi:16526), CO2, charge 0, SMILES O=C=O
- CoA (MNXM727276; chebi:57287), C21H32N7O16P3S, charge -4, SMILES CC(C)(COP(=O)([O-])OP(=O)([O-])OC[C@H]1O[C@@H](N2C=NC3=C2N=CN=C3N)[C@H](O)[C@@H]1OP(=O)([O-])[O-])[C@@H](O)C(=O)NCCC(=O)NCCS
- acetyl-CoA (MNXM1104266; chebi:57288), C23H34N7O17P3S, charge -4, SMILES CC(=O)SCCNC(=O)CCNC(=O)[C@H](O)C(C)(C)COP(=O)([O-])OP(=O)([O-])OC[C@H]1O[C@@H](N2C=NC3=C2N=CN=C3N)[C@H](O)[C@@H]1OP(=O)([O-])[O-]
- carboxyacetyl-[acyl-carrier protein] (MNXM731937; chebi:17330), C3H3O3S*, charge 0, SMILES [*]SC(=O)CC(=O)O
EC numbers: 2.3.1.180 (beta-ketoacyl-[acyl-carrier-protein] synthase III)

The same reaction in each source database:
- Rhea 12080: malonyl-[ACP] + acetyl-CoA + H(+) = 3-oxobutanoyl-[ACP] + CO2 + CoA
